Model outlining the proposed relationship between Gh_TT16, Re, MBW complex, and PABGs in proanthocyanin synthesis by Figdraw
TRANSPARENT TESTA 16 collaborates with the MYB-bHLH-WD40 transcriptional complex to produce brown fiber cotton. Yuanxue Li, et al. Plant Physiol. 2024 Dec;196(4). PMC11638559, F7

Model outlining the proposed relationship between Gh_TT16, Re, MBW complex, and PABGs in proanthocyanin synthesis by Figdraw. We propose that Gh_TT2, regulated by the upstream transcription factor Gh_TT16, forms a complex with Gh_TT8 and Gh_WD. This complex binds to the promoter regions of pathway structural enzymes CHS, ANR, ANS, and LAR, exerting regulatory effects. During this process, the regulatory element Re involved in anthocyanin synthesis also binds to ANS as part of the complex. The competitive regulation between the complex and Re directs the metabolic flux, ultimately affecting the ratio of proanthocyanins and anthocyanins in cells. Consequently, different colors are manifested in cotton fibers. Phe, phenylalanine; PAs, proanthocyanins; A, anthocyanidins. The red crescent represents metabolic flow, the white wavy shape indicates bHLH transcription factor binding sites (E-box), the white 4-pointed star represents MYB transcription factor binding sites (MBS), and the white 5-pointed star represents ABS-MADS transcription factor binding sites (CArG box)
